Pentose and glucuronate interconversions in an organism that the file does not name
Subsystem of OptFlux repository model iCM925, a genome-scale metabolic model of an organism that the file does not name. It holds 20 reactions and 28 genes.

- arab-L <-> rbl-L in the cytoplasm. L-arabinose isomerase (EC 5.3.1.4, 5.3.1.5), encoded by Cbei_4457 or Cbei_4452.
- atp + rbl-L -> adp + h + ru5p-L in the cytoplasm. L-ribulokinase (L-ribulose) (EC 2.7.1.16), encoded by Cbei_4457.
- ru5p-L <-> xu5p-D in the cytoplasm. L-ribulose-phosphate 4-epimerase (EC 5.1.3.4), encoded by Cbei_0549 or Cbei_4455.
- arab-D <-> xylu-D in the cytoplasm. DARAISOM, encoded by Cbei_2389 or Cbei_4681.
- xyl-D <-> xylu-D in the cytoplasm. Xylose isomerase (EC 5.3.1.5), encoded by Cbei_2383.
- atp + xylu-D -> adp + h + xu5p-D in the cytoplasm. Xylulokinase (EC 2.7.1.17), encoded by Cbei_2384.
- dehyddglucn <-> diketdglucn in the cytoplasm. DDGKI, encoded by Cbei_0447 or Cbei_2458.
- 2ddglcn + h + nad <-> diketdglucn + nadh in the cytoplasm. DDGLNOR, encoded by Cbei_0460.
- 2dglcn + nad -> 3ddgc + h + nadh in the cytoplasm. DGC3D (EC 1.1.1.125), encoded by Cbei_0460 or Cbei_0448.
- 2ddg6p -> g3p + pyr in the cytoplasm. 2-dehydro-3-deoxy-phosphogluconate aldolase (EC 4.1.2.14, 4.1.2.55), encoded by Cbei_1836 or Cbei_2201.
- glcur <-> fruur in the cytoplasm. Glucuronate isomerase (D-glucuronate) (EC 5.3.1.12), encoded by Cbei_4082 or Cbei_4657 or Cbei_1832.
- mana + nad <-> fruur + h + nadh in the cytoplasm. Mannonate oxidoreductase (EC 1.1.1.57), encoded by Cbei_4083 or Cbei_4658 or Cbei_1833.
- galur <-> tagur in the cytoplasm. Glucuronate isomerase (D-galacturonate) (EC 5.3.1.12), encoded by Cbei_4082 or Cbei_4657 or Cbei_1833.
- h + nadh + tagur <-> altrn + nad in the cytoplasm. TAGUR, encoded by Cbei_1833 or Cbei_1838.
- altrn -> 2ddglcn + h2o in the cytoplasm. Altronate hydrolase (EC 4.2.1.7), encoded by Cbei_1839.
- mana -> 2ddglcn + h2o in the cytoplasm. D-mannonate hydrolyase (EC 4.2.1.8), encoded by Cbei_4659 or Cbei_2200 or Cbei_4084.
- atp + rbl-D <-> adp + h + ru5p-D in the cytoplasm. RBK_D, encoded by Cbei_2384.
- fald + 4 h + ru5p-D <-> arabhp in the cytoplasm. A3H6PFL, encoded by Cbei_4647.
- atp + 2 h + xylu-L <-> adp + xu1p in the cytoplasm. XYLK3, encoded by Cbei_0445.
- xu1p <-> dhap + gcald + 3 h in the cytoplasm. XYLPL, encoded by Cbei_0454.

Genes: Cbei_4647, Cbei_1839, Cbei_4457, Cbei_4452, Cbei_2389, Cbei_4681, Cbei_0447, Cbei_2458, Cbei_0460, Cbei_0448, Cbei_1836, Cbei_2201, Cbei_4082, Cbei_4657, Cbei_1832, Cbei_1833, Cbei_4083, Cbei_4658, Cbei_4659, Cbei_2200, Cbei_4084, Cbei_2384, Cbei_0549, Cbei_4455, Cbei_1838, Cbei_2383, Cbei_0445, Cbei_0454